dTDP-4-dehydrorhamnose reductase (strL, UniProt B1W375)

Organism: not recorded
EC: 1.1.1.133

Function:
Catalyzes the reduction of dTDP-6-deoxy-L-lyxo-4-hexulose to yield dTDP-L-rhamnose.

Reactions catalysed:
dTDP-4-dehydro-β-L-rhamnose + NADPH + Hydrogen Ion <=> dTDP-β-L-rhamnose + NADP